Nitrogen Control of Virulence Functions in F
A Nitrogen Response Pathway Regulates Virulence Functions in Fusarium oxysporum via the Protein Kinase TOR and the bZIP Protein MeaB. Manuel S. López-Berges, et al. Plant Cell. 2010 Jul;22(7):2459-2475. PMC2929112, F9

Model for Nitrogen Control of Virulence Functions in F. oxysporum through TOR and MeaB.The preferred nitrogen source ammonium represses virulence functions via Gln synthetase (GS), the protein kinase TOR, the bZIP protein MeaB, and the GATA factor AreA. Positive and negative regulators of virulence functions are indicated in green and red, respectively. Thick lines indicate results based on genetic or pharmacological evidence, and thin lines indicate results based on expression analysis. Dashed lines indicate interactions inferred from S. cerevisiae and A. nidulans. Ammonium depletion, MSX, or rapamycin leads to inactivation of TOR and/or MeaB, thus promoting virulence functions. TOR mediates repression of nitrogen catabolic genes and virulence functions both by MeaB-dependent and -independent mechanisms. AreA has a dual role as an activator of nitrogen catabolic genes and as a repressor of virulence functions. The MAPK Fmk1 and the downstream homeodomain transcription factor Ste12 are required for activation of virulence functions through a positive regulatory pathway. Ammonium represses Ste12 expression through MeaB and AreA. A possible role of the nitrogen repression pathway upstream of Fmk1 (dotted line) cannot be excluded.
